3,6-Dihydroxypyridine-2,5-dione
KEGG compound C22287

## Properties
Formula: C5H3NO4
Exact mass: 141.0062
Mol weight: 141.0816

## Reactions
6-Chloropyridine-2,3,5-triol + FADH2 + Oxygen <=> 3,6-Dihydroxypyridine-2,5-dione + Cl- + FAD + H2O (R12619, EC 1.14.14.172)
